Pathway: D-ribose degradation
Organism: Thermotoga neapolitana (strain ATCC 49049 / DSM 4359 / NBRC 107923 / NS-E)

Class: Carbohydrate metabolism

Sub-pathway: D-ribose 5-phosphate from beta-D-ribopyranose
Step 1 of 2: D-ribose pyranase, gene rbsD (CTN_1617), UniProt B9KA10, EC 5.4.99.62
  beta-D-ribopyranose = beta-D-ribofuranose [RHEA:25432]
  Location: Cytoplasm
  Evidence for the pathway: by sequence model
